Vitamin C in the Brain (PW122138)

Organism: Homo sapiens
Category: Signaling

Description
Ascorbate (Vitamin C) is a very important molecule in the brain. Ascorbate is transported into brain through Sodium-dependent Vitamin C Transporter-2 (SVCT2), and will be reduced to dehydroascorbic acid, which is the oxidized form of ascorbate. Dehydroascorbic acid is transported into extracellular place and enter astrocyte space via Solute carrier family 2, facilitated glucose transporter members (GLUT family). Once dehydroascorbic acid in astrocyte cells, it is rapidly reduced to ascorbate to do further reactions that are associated with other pathways. Ascorbate is proposed as a neuromodulator of glutamatergic, dopaminergic, cholinergic and GABAergic transmission and related behaviors; it also has a number of other important functions, participating as a co-factor in several enzyme reactions including catecholamine synthesis, collagen production and regulation of HIF-1α.

Proteins
Solute carrier family 23 member 1 (SLC23A1, Q9UHI7); Solute carrier family 23 member 2 (SLC23A2, Q9UGH3); Solute carrier family 2, facilitated glucose transporter member 3 (SLC2A3, P11169); Solute carrier family 2, facilitated glucose transporter member 1 (SLC2A1, P11166)

Compounds and other labels in the diagram
Ascorbic acid; Dehydroascorbic acid; Hydrogen; Peptide

References
PMID 19162177